Type: protein
Organism: Homo sapiens

Curated causal relations that act on it:
- RARA (Retinoic acid receptor alpha) up-regulates [this protein] by binding.
  Evidence (PMID 1310351; Homo sapiens): Here we report that the transcriptional activity of rar and rxr can be reciprocally modulated by direct interactions between the two proteins
- 9-cis-retinoic acid (chemical) up-regulates the activity of [this protein] by chemical activation.
  Evidence (PMID 18321241; Homo sapiens): Alitretinoin (9-cis-retinoic acid) is a unique panagonist retinoid, capable of binding to all six known retinoid receptors (RAR-alpha, -beta, -gamma, and RXR-alpha, -beta, -gamma).
- all-trans-retinoic acid (small molecule) up-regulates the activity of [this protein] by chemical activation.
  Evidence (PMID 17132853; Homo sapiens): The physiological effects of retinoic acids (RAs) are mediated by members of two families of nuclear receptors, the retinoic acid receptors (RARs) and the retinoid X receptors (RXRs), which are encoded by three distinct human genes, RXRalpha, RXRbeta, and RXRgamma.
- bexarotene (chemical) up-regulates the activity of [this protein] by chemical activation.
  Evidence (PMID 17483357; Homo sapiens, non-small cell lung cancer cell): Bexarotene (LGD1069, Targretin), a selective retinoid X receptor agonist, prevents and reverses gemcitabine resistance in NSCLC cells by modulating gene amplification.
- RARA (Retinoic acid receptor alpha) increases the expression of [this protein] by transcriptional regulation (indirect).
  Evidence (PMID 1310351; Homo sapiens): Here we report that the transcriptional activity of rar and rxr can be reciprocally modulated by direct interactions between the two proteins

Regulated entity: RXRG
Identifier: P48443
Protein name: Retinoic acid receptor RXR-gamma